Relations of Homo sapiens ACTB in Comparative Toxicogenomics Database, through Pathway Commons
Gene-to-gene relations here were derived automatically, often by joining two papers through a shared chemical. They need not mean that one gene acts on the other.

ACTB has its expression controlled by CYP3A4 [PMID 33884520].
ACTB has its state changed by ABCB1 [PMID 15112361, 21798748]; ALDH2 [PMID 20043646, 25263579]; APP [PMID 17964426, 20043646]; AQP7 [PMID 11972053, 32406909]; AQP9 [PMID 11972053, 19341753, 32406909]; AS3MT [PMID 28537708, 32406909]; BGN [PMID 20043646, 35234341]; CP [PMID 12572680, 20043646]; CTSL [PMID 23968587, 32406909]; FLOT1 [PMID 22669515, 25895662]; FLOT2 [PMID 22669515, 25895662]; GSTO1 [PMID 16930657, 32406909]; OTUB1 [PMID 20043646, 35234341]; PNP [PMID 12928150, 19248796, 32406909]; SLC22A1 [PMID 21798748, 24947867]; SLC7A11 [PMID 20043646, 35234341]; SLCO1A2 [PMID 21798748, 24947867]; SLCO1B1 [PMID 16479312, 21798748, 24947867, 32406909]; SLCO1B3 [PMID 21798748, 24947867]; SLCO2A1 [PMID 21798748, 24947867]; SLCO2B1 [PMID 21798748, 24947867]; SLCO5A1 [PMID 21798748, 24947867].
ACTB is affected by (-)-epigallocatechin 3-gallate [PMID 31195006]; 1-chloro-2,4-dinitrobenzene [PMID 29267982]; 17beta-hydroxy-17-methylestra-4,9,11-trien-3-one [PMID 17152098, 17220478]; 2,3,7,8-tetrachlorodibenzodioxine [PMID 37788135]; 2,3-dimethoxynaphthalene-1,4-dione [PMID 37788135]; 2-methylcholine [PMID 21179406]; 4,4'-sulfonyldiphenol [PMID 34186270]; 4-hydroxynon-2-enal; Arsenic Trioxide [PMID 11940349, 20452446, 20458559]; Bisphenol B [PMID 34186270]; Copper [PMID 30911355]; DDT [PMID 26186133]; FR900359 [PMID 37730182]; Glucose [PMID 22314686]; Glyphosate [PMID 29505984, 31295307]; N(alpha)-methyl-L-tryptophan [PMID 31054353]; N-benzyloxycarbonyl-L-leucyl-L-leucyl-L-leucinal [PMID 15857753]; N-methyl-4-phenylpyridinium [PMID 24675778]; Selenium [PMID 19244175]; Vitamin E [PMID 19244175]; acetylsalicylic acid [PMID 17303692]; acrolein [PMID 32699268, 32845096]; acrylamide [PMID 32763439]; aflatoxin B1 [PMID 27153756]; all-trans-retinoic acid [PMID 33167477].
ACTB is affected by alpha-pinene [PMID 32699268]; aristolochic acid A [PMID 33212167]; arsenite(3-) [PMID 32406909]; bathocuproine disulfonic acid [PMID 15477007]; beauvericin [PMID 29203277]; benzo[a]pyrene [PMID 15034205, 18495319, 20064835, 20106945, 20719421, 21632981 and 3 more]; bis(2-chloroethyl) sulfide [PMID 33491125]; bisphenol A [PMID 25047013, 25772901, 30903817, 31675489, 32145629, 33376534 and 1 more]; bisphenol F [PMID 34186270]; bufalin [PMID 23091618]; butan-1-ol [PMID 29432896]; butanal [PMID 26079696]; cadmium dichloride [PMID 16372273, 18804290, 20452446, 20719421, 23828170, 25882684]; caffeine [PMID 31195006, 35688186]; chelator [PMID 30911355]; chloromethylisothiazolinone [PMID 29267982]; chloropicrin [PMID 26352163]; cinnamaldehyde [PMID 29267982]; cisplatin [PMID 27392435, 27594783]; clozapine [PMID 34122009]; copper(II) sulfate [PMID 19549813, 20452446]; coumarin [PMID 35688186]; crocidolite asbestos [PMID 29553831]; cyclophosphamide [PMID 12167460]; cyclosporin A [PMID 21632981].
ACTB is affected by cylindrospermopsin [PMID 27494769]; dibenzo[a,l]pyrene [PMID 18495319, 31255691]; dicrotophos [PMID 28302478]; diethylstilbestrol [PMID 36621641]; dioxygen [PMID 25043185]; disodium selenite [PMID 18175754]; diuron [PMID 35967413]; dopamine [PMID 24675778]; doxorubicin [PMID 29385562, 29803840]; endosulfan [PMID 29391264, 30090376]; fenbuconazole [PMID 15942997]; genistein [PMID 22228119]; hydrogen peroxide [PMID 12419474]; indirubin-3'-monoxime [PMID 18958680]; ionomycin [PMID 15477007]; ivermectin [PMID 32959892]; lasalocid [PMID 37788135]; lead(0) [PMID 28903495]; lead(II) chloride [PMID 24419708]; leflunomide [PMID 28988120]; manganese(II) chloride [PMID 20452446]; melittin [PMID 34375656]; mercury dichloride [PMID 20452446]; methyl methanesulfonate [PMID 23649840]; methylmercury chloride [PMID 26272509].
ACTB is affected by mifepristone [PMID 17584828]; nickel atom [PMID 25583101]; nickel dichloride [PMID 20452446]; ochratoxin A [PMID 31276768]; ozone [PMID 32699268, 32845096]; paraoxon [PMID 20931991]; paraquat [PMID 20883675]; perfluorobutyric acid [PMID 23567314]; perfluorononanoic acid [PMID 23567314]; phenethyl isothiocyanate; phorbol 13-acetate 12-myristate [PMID 15477007]; pyrrolidine dithiocarbamate [PMID 15477007]; quercetin [PMID 21632981]; retinoid [PMID 28886987]; rigosertib [PMID 22351695]; silicon dioxide [PMID 25895662]; sodium arsenite [PMID 19072884, 34032870]; sulforaphane; tert-butyl hydroperoxide [PMID 12419474]; triphenyltin analog [PMID 31634547]; tris(2-butoxyethyl) phosphate [PMID 29024780]; tunicamycin [PMID 29453283]; uranium atom [PMID 15672453]; valproic acid [PMID 23179753, 23665938, 27188386, 29154799]; volatile organic compound [PMID 32699268].
ACTB is affected by zinc sulfate [PMID 25162517].
ACTB is in a complex with G3BP1 [PMID 17620012]; KDM1A; NDRG1.